Pathway figure: Molecular pathogenesis and mechanisms of thyroid cancer
Paper: Molecular pathogenesis and mechanisms of thyroid cancer. Mingzhao Xing. Nat Rev Cancer. ;13(3):184-199. PMC3791171, F3

Caption: Activation of the MAPK pathway by genetic alterations, such as the BRAFV600E mutation, primarily drives the development of papillary thyroid cancer (PTC) from follicular thyroid cells. By contrast, activation of the PI3K–AKT pathway by genetic alterations, such as mutations in RAS, PTEN and PIK3CA, primarily drives the development of follicular thyroid adenoma (FTA) and follicular thyroid cancer (FTC) from follicular thyroid cells. Conversion from FTA to FTC is largely due to increasing activation of the PI3K–AKT pathway. As genetic alterations accumulate and intensify the signalling of each of the two pathways, PTC and FTC can progress to poorly differentiated thyroid cancer (PDTC). When both pathways are fully activated through accumulated genetic alterations, conversion from PDTC to anaplastic thyroid cancer (ATC) is strongly facilitated. It is also possible that PDTC and ATC can both develop de novo directly from follicular thyroid cells, and that ATC can develop from PTC or FTC if appropriate genetic alterations occur. Many secondary molecular alterations also progressively accumulate and synergize with the two pathways in driving the progression of thyroid tumorigenesis, as discussed in the text (not shown in the figure). The increasing number of vertical arrows and colour intensity of the ovals symbolize the increasing genetic alterations and signalling of the two pathways as thyroid tumorigenesis progresses. The figure is modified from REF. © (2007) American Association for Cancer Research.
